Pathway figure: Microarray Analysis of Cell Cycle Gene Expression in Adult Human Corneal Endothelial Cells
Paper: Microarray Analysis of Cell Cycle Gene Expression in Adult Human Corneal Endothelial Cells. Binh Minh Ha Thi, et al. PLoS One. 2014;9(4):e94349. PMC3991635, F6
Candidate Homo sapiens genes, from OCR of the figure and alias matching: EP300, BUB1, TGFB1, ESPL1, MDM2, ATR, PRKDC, BUB3, GSK3B, ATM, MPEG1, SMAD3, PTTG2, SKP2, SMAD4, PTTG1, BUB1B, APC, MAD1L1, APCS, CDKN1B, CDKN1C, YWHAG, PCNA, CCND3, CCND2, CDC25B, CCNH, CCNB3, PLK1, CDH1, ABL1, PKM, WEE1, RBL1, CDC14A, CDC14B, TFDP1, TBC1D8, UBE2F

Caption: Post mortem (PM), corneal organ culture (OC), in vitro confluent primary culture (CPC), in vitro non-confluent primary culture (NCPC), and immortalized endothelial cell line (ECL). Results were compared with in vivo endothelial cells. The representation of the pathway was generated by GenMAPP version 2.1 (http://www.genmapp.org/) using the cell cycle pathway provided by KEGG.
